[(1->4)-beta-D-mannuronosyl](n) (cpd43340) in ModelSEED biochemistry

Consumed in:
- [(1->4)-beta-D-mannuronosyl](n) <=> Alginate (rxn52113)
- GDP-D-mannuronate + [(1->4)-beta-D-mannuronosyl](n) <=> GDP + H+ + [(1->4)-beta-D-mannuronosyl](n+1) (rxn52363)